nicotinic acetylcholine receptor δ subunit
Class: ligand-gated ion channel
Family: Nicotinic acetylcholine receptors  (nACh)
Genes: human CHRND; mouse Chrnd; rat Chrnd

Ligands:
- PhTX-11 (antagonist; pIC50 6.2-6.3; human; PMID 11934578)